At3g26430 (GDSL esterase/lipase At3g26430, Q9LIN2), Arabidopsis thaliana

Lipid metabolism enzyme curated in SwissLipids (SLP:000001881). Curated reactions: 2.

- hexadecanoate ester + H2O => hexadecanoate + H+ + aliphatic alcohol [RHEA:47393]
- H2O + butanoate ester => aliphatic alcohol + H+ + butyrate [RHEA:47349]